Cell survival signaling pathways
Neuronal Death/Survival Signaling Pathways in Cerebral Ischemia. Taku Sugawara, et al. NeuroRx. 2004 Jan;1(1):17-25. PMC534909, FIG. 3

Cell survival signaling pathways. Three major pathways that inhibit Bad are shown. Bad is an important proapoptotic member of the Bcl-2 family that links cell survival and apoptosis pathways. Bad promotes the release of cytochrome c by inhibiting the antiapoptotic effects of Bcl-XL. The phosphatidylinositol-3 kinase (PI3K) pathway is activated by survival/growth factors and leads to activation of Akt. Akt inhibits the Forkhead family of transcription factors (FKHR), caspase-9, and Bad, and ultimately leads to inhibition of both mitochondrial and Fas receptor pathways of apoptosis. ERK1/2 activation through active Ras and PKA also inhibit Bad and thereby block cytochrome c release by Bcl-XL inhibition.

Text mining of the figure suggests these Homo sapiens genes: BAD, FAS, BAX, BID
